A drug

[Properties]
- Formula: C49H76O20
- Exact mass: 984.4930
- Mol weight: 985.11
- Source: Digitalis lanata, Digitalis purpurea

[Efficacy]
- Cardiotonic

[Targets]
- ATP1A

[Pathways of the targets]
- Cardiac muscle contraction (hsa04260)
- Adrenergic signaling in cardiomyocytes (hsa04261)

[Interactions]
- Drug interaction

[Class]
- Cardiovascular agent
- DG01703  Cardiotonic
- DG01698  Cardiac glycoside
- DG01697  Digitalis cardiac glycoside

The drug described above: Lanatoside C (JAN/INN)
KEGG drug D01972
Also called: Digilanogen C (TN)

[Classification]
- Anatomical Therapeutic Chemical (ATC) classification > C CARDIOVASCULAR SYSTEM > C01 CARDIAC THERAPY > C01A CARDIAC GLYCOSIDES > C01AA Digitalis glycosides > C01AA06 Lanatoside C
- Drug groups > Cardiovascular agent > DG01703  Cardiotonic > DG01698  Cardiac glycoside > DG01697  Digitalis cardiac glycoside
- Target-based classification of drugs > Enzymes > Hydrolases (EC3) > ATPase > ATP1A

[Comment]
- Digitalis glycoside
- Same as: C13470
- ATC code: C01AA06

[Cross-references]
- CAS: 17575-22-3
- PubChem: 7849034
- LigandBox: D01972
- NIKKAJI: J4.079G
